MICU2: pathway-derived functional interactions
Reactome functional interaction network. Organism: Homo sapiens.

MICU2 is functionally linked, without direction, to [same complex, shared input] MCU, MCUB, MICU1, SMDT1, YME1L1.